A KEGG ortholog group

Functional classification:
  KEGG Orthology (KO) > Brite Hierarchies > Protein families: metabolism > Peptidases and inhibitors
  Enzymes > 3. Hydrolases > 3.4  Acting on peptide bonds (peptidases) > 3.4.21  Serine endopeptidases > 3.4.21.118  this ortholog
  Peptidases and inhibitors > Serine peptidases > Family S1: chymotrypsin family

This ortholog is kallikrein 8.
KEGG ortholog K08650
Symbol: KLK8, PRSS19
EC: 3.4.21.118

Genes in model organisms:
  Homo sapiens (human): KLK8
  Mus musculus (house mouse): Klk8
  Rattus norvegicus (rat): Klk8

References:
  Rajapakse S et al. Biochemical characterization of human kallikrein 8 and its possible involvement in the degradation of extracellular matrix proteins. FEBS Lett 579:6879-84 (2005) doi:10.1016/j.febslet.2005.11.039
